MNXR163862: GDP-alpha-D-mannose:inositol phospho-(2'R)-2'-hydroxyphytoceramide mannosyltransferase

Reaction: GDP + Very-long-chain mannosylinositol phospho-(2'R)-2'-hydroxyphytoceramide = GDP-alpha-D-mannose + Very-long-chain inositol phospho-(2'R)-2'-hydroxyphytoceramide
Not balanced or not checked.
Compounds:
- GDP (MNXM1103285; chebi:58189), C10H12N5O11P2, charge -3, SMILES NC1=NC2=C(N=CN2[C@@H]2O[C@H](COP(=O)([O-])OP(=O)([O-])[O-])[C@@H](O)[C@H]2O)C(=O)N1
- Very-long-chain mannosylinositol phospho-(2'R)-2'-hydroxyphytoceramide (MNXM743711; keggC:C22184), C32H61NO18P*, charge 0, SMILES [*][C@@H](O)C(=O)N[C@@H](COP(=O)(O)O[C@@H]1[C@H](O)[C@H](O)[C@@H](O)[C@H](O)[C@H]1OC1O[C@H](CO)[C@@H](O)[C@H](O)[C@@H]1O)[C@H](O)[C@H](O)CCCCCCCCCCCCCC
- GDP-alpha-D-mannose (MNXM1104188; chebi:57527), C16H23N5O16P2, charge -2, SMILES NC1=NC2=C(N=CN2[C@@H]2O[C@H](COP(=O)([O-])OP(=O)([O-])O[C@H]3O[C@H](CO)[C@@H](O)[C@H](O)[C@@H]3O)[C@@H](O)[C@H]2O)C(=O)N1
- Very-long-chain inositol phospho-(2'R)-2'-hydroxyphytoceramide (MNXM743710; keggC:C22183), C26H51NO13P*, charge 0, SMILES [*][C@@H](O)C(=O)N[C@@H](COP(=O)(O)O[C@@H]1[C@H](O)[C@H](O)[C@@H](O)[C@H](O)[C@H]1O)[C@H](O)[C@H](O)CCCCCCCCCCCCCC
EC numbers: 2.4.1.370 (inositol phosphorylceramide mannosyltransferase)

The same reaction in each source database:
- KEGG R12472 (GDP-alpha-D-mannose:inositol phospho-(2'R)-2'-hydroxyphytoceramide mannosyltransferase): GDP-mannose + Very-long-chain inositol phospho-(2'R)-2'-hydroxyphytoceramide <=> Very-long-chain mannosylinositol phospho-(2'R)-2'-hydroxyphytoceramide + GDP
